Organism: Delftia acidovorans (strain DSM 14801 / SPH-1)

Sub-pathway: L-serine from 3-phospho-D-glycerate
Step 2 of 3: Phosphoserine aminotransferase, gene serC (Daci_4720), UniProt A9BM04, EC 2.6.1.52
  O-phospho-L-serine + 2-oxoglutarate = 3-phosphooxypyruvate + L-glutamate [RHEA:14329]
  4-(phosphooxy)-L-threonine + 2-oxoglutarate = (R)-3-hydroxy-2-oxo-4-phosphooxybutanoate + L-glutamate [RHEA:16573]
  Cofactors: pyridoxal 5'-phosphate
  Location: Cytoplasm
  Evidence for the pathway: by sequence model

Pathway: L-serine biosynthesis (amino-acid biosynthesis) in Delftia acidovorans (strain DSM 14801 / SPH-1).
